Organism: Homo sapiens
Source: Almen2009, functional category of intercellular communication
Parent category: cell surface ligand

Members (14):
1. HLA-A, HLA-B, HLA-C, HLA-DMA, HLA-DMB, HLA-DOA, HLA-DOB, HLA-DPA1, HLA-DPB1, HLA-DQA2, HLA-DRA, HLA-DRB1, HLA-DRB5, HLA-G

Category: mhc